methylaspartate cycle (MetaCyc pathway; reactions matched in BKMS-react)

- acetyl-CoA carboxylase (EC 6.4.1.2) [Homo sapiens ACACA, ACACB; Mus musculus Acaca, Acacb; Saccharomyces cerevisiae S288C ACC1, HFA1; Arabidopsis thaliana ACC1, ACC2]; propionyl-CoA carboxylase (EC 6.4.1.3) [Homo sapiens PCCA, PCCB; Mus musculus Pcca, Pccb; Bacillus subtilis subsp. subtilis str. 168 yqjD]: ATP + propanoyl-CoA + HCO3- + H+ = ADP + phosphate + (S)-methylmalonyl-CoA
   note: possibly two-step reaction (similar to R00742 or R04385+R04386); natural substrates
   ids: KEGG R01859; MetaCyc PROPIONYL-COA-CARBOXY-RXN; SABIO-RK 1929; BRENDA BR155
- methylmalonyl-CoA epimerase (EC 5.1.99.1) [Homo sapiens MCEE; Mus musculus Mcee]: (R)-methylmalonyl-CoA = (S)-methylmalonyl-CoA
   note: natural substrates
   ids: KEGG R02765; MetaCyc METHYLMALONYL-COA-EPIM-RXN; SABIO-RK 2642; BRENDA BR204,BS970
- methylmalonyl-CoA mutase (EC 5.4.99.2) [Homo sapiens MMUT; Mus musculus Mmut; Escherichia coli K-12 scpA]; ethylmalonyl-CoA mutase (EC 5.4.99.63); 2-hydroxyisobutanoyl-CoA mutase (EC 5.4.99.64): (R)-methylmalonyl-CoA = succinyl-CoA
   note: natural substrates
   ids: KEGG R00833; MetaCyc METHYLMALONYL-COA-MUT-RXN; SABIO-RK 10453,1174; BRENDA BR249,BS380077,BS390473
- methylaspartate mutase (EC 5.4.99.1): L-threo-3-methylaspartate = L-glutamate
   note: natural substrates
   ids: KEGG R00262; MetaCyc METHYLASPARTATE-MUTASE-RXN; SABIO-RK 767; BRENDA BR33
- methylaspartate ammonia-lyase (EC 4.3.1.2): L-threo-3-methylaspartate = mesaconate + NH3
   note: natural substrates
   ids: KEGG R03696; MetaCyc METHYLASPARTATE-AMMONIA-LYASE-RXN; BRENDA BR487
- malyl-CoA lyase (EC 4.1.3.24): (S)-malyl-CoA = acetyl-CoA + glyoxylate
   note: natural substrates
   ids: KEGG R00473; MetaCyc MALYL-COA-LYASE-RXN; SABIO-RK 905; BRENDA BR3371,BS444081
- (3S)-malyl-CoA thioesterase (EC 3.1.2.30) [Homo sapiens CLYBL; Mus musculus Clybl]: (S)-malyl-CoA + H2O = (S)-malate + CoA
   note: natural substrates
   ids: MetaCyc RXN-14937; SABIO-RK 15625,15660; BRENDA BR50984
- malyl-CoA lyase (EC 4.1.3.24): (2R,3S)-2-methylmalyl-CoA = propanoyl-CoA + glyoxylate
   note: natural substrates
   ids: KEGG R00934; MetaCyc RXN-8961; SABIO-RK 1252; BRENDA BR50832
- 2-methylfumaryl-CoA hydratase (EC 4.2.1.148); 3-methylfumaryl-CoA hydratase (EC 4.2.1.153): (2R,3S)-2-methylmalyl-CoA = 2-methylfumaryl-CoA + H2O
   note: natural substrates
   ids: KEGG R05076; MetaCyc RXN-8960; BRENDA BR51001
- isocitrate dehydrogenase (NADP+) (EC 1.1.1.42) [Homo sapiens IDH1, IDH2; Mus musculus Idh1, Idh2; Saccharomyces cerevisiae S288C IDP2, IDP3, IDP1; Escherichia coli K-12 icd; Arabidopsis thaliana CICDH, At5g14590, ICDH; Bacillus subtilis subsp. subtilis str. 168 icd]: D-isocitrate + NADP+ = 2-oxoglutarate + CO2 + NADPH
   note: natural substrates
   ids: MetaCyc ISOCITDEH-RXN; SABIO-RK 14842,15247; BRENDA BS370920
- succinate dehydrogenase (EC 1.3.5.1) [Homo sapiens SDHA, SDHB; Mus musculus Sdha, Sdhb; Saccharomyces cerevisiae S288C SDH1, SDH2, YJL045W; Escherichia coli K-12 frdA, frdB, sdhA, sdhB; Arabidopsis thaliana SDH1-1, SDH1-2, SDH2-1, SDH2-2, SDH2-3; Bacillus subtilis subsp. subtilis str. 168 sdhA, sdhB]: electron-transfer quinone + succinate = electron-transfer quinol + fumarate
   note: natural substrates
   ids: MetaCyc RXN-14971
- succinyl-CoA:mesaconate CoA transferase (EC 2.8.3.26): mesaconate + succinyl-CoA = 2-methylfumaryl-CoA + succinate
   note: natural substrates
   ids: MetaCyc RXN-12168; BRENDA BR52650
- alanine dehydrogenase (EC 1.4.1.1) [Bacillus subtilis subsp. subtilis str. 168 ald]; glutamate synthase (NADH) (EC 1.4.1.14) [Saccharomyces cerevisiae S288C GLT1; Arabidopsis thaliana GLT1]; glutamate dehydrogenase (EC 1.4.1.2) [Saccharomyces cerevisiae S288C GDH2; Bacillus subtilis subsp. subtilis str. 168 rocG, gudB]; aspartate dehydrogenase (EC 1.4.1.21); secondary-alkyl amine dehydrogenase [NAD(P)+] (EC 1.4.1.28); glutamate dehydrogenase [NAD(P)+] (EC 1.4.1.3) [Homo sapiens GLUD1, GLUD2; Mus musculus Glud1; Arabidopsis thaliana GDH1, GDH2, GSH3]; glutamate dehydrogenase (NADP+) (EC 1.4.1.4) [Saccharomyces cerevisiae S288C GDH1, GDH3; Escherichia coli K-12 gdhA]; L-amino-acid dehydrogenase (EC 1.4.1.5): L-glutamate + H2O + NAD+ = 2-oxoglutarate + NH3 + NADH + H+
   note: NADPH (ec 1.4.1.3 and 1.4.1.4, see R00248); natural substrates
   ids: KEGG R00243; MetaCyc GLUTAMATE-DEHYDROGENASE-NADP+-RXN_WOP,GLUTAMATE-DEHYDROGENASE-RXN; SABIO-RK 755; BRENDA BR36868
- citrate (Si)-synthase (EC 2.3.3.1) [Homo sapiens CS; Mus musculus Cs; Saccharomyces cerevisiae S288C CIT1, CIT3]; homocitrate synthase (EC 2.3.3.14) [Saccharomyces cerevisiae S288C LYS20, LYS21]; citrate synthase (unknown stereospecificity) (EC 2.3.3.16) [Saccharomyces cerevisiae S288C CIT2; Escherichia coli K-12 gltA, prpC; Arabidopsis thaliana CSY1, CSY2, CSY3, CSY4, CSY5; Bacillus subtilis subsp. subtilis str. 168 citZ, citA, mmgD]; citrate (Re)-synthase (EC 2.3.3.3): acetyl-CoA + H2O + oxaloacetate = citrate + CoA
   note: (pro-S)-carboxymethyl-forming (ec 2.3.3.1)   (pro-R)-carboxymethyl-forming (ec 2.3.3.3)   unknown stereospecificity (ec 2.3.3.16); The mammalian citrate synthase is located solely in the mitochondrial matrix. Citrate enters the mitochondrial matrix to react with the enzyme. Experiments done in rat liver indicate that this reaction is physiologically irreversible |CITS: [7060582]|. The reaction occurs in peroxisome in fungi |CITS: [1897942]| and plants |CITS: [15923350]| and in bacterial cytosol |CITS: [4211224]|.; natural substrates
   ids: KEGG R00351; MetaCyc CITSYN-RXN; SABIO-RK 267; BRENDA BR44118
- L-lactate dehydrogenase (EC 1.1.1.27) [Homo sapiens LDHAL6A, LDHAL6B, LDHA, LDHB, LDHC; Mus musculus Ldha, Ldhb, Ldhc; Bacillus subtilis subsp. subtilis str. 168 ldh]; D-lactate dehydrogenase (EC 1.1.1.28) [Escherichia coli K-12 ldhA]; malate dehydrogenase [NAD(P)+] (EC 1.1.1.299); L-2-hydroxycarboxylate dehydrogenase (NAD+) (EC 1.1.1.337); malate dehydrogenase (EC 1.1.1.37) [Homo sapiens MDH1, MDH2, PHGDH; Mus musculus Mdh1, Mdh2; Saccharomyces cerevisiae S288C MDH2, MDH1, MDH3; Escherichia coli K-12 mdh; Arabidopsis thaliana MDH1, MDH2, MDH3, At1g53240, At3g15020, At3g47520, PMDH1, PMDH2; Bacillus subtilis subsp. subtilis str. 168 mdh]; L-2-hydroxycarboxylate dehydrogenase [NAD(P)+] (EC 1.1.1.375); malate dehydrogenase (oxaloacetate-decarboxylating) (EC 1.1.1.38) [Homo sapiens ME2; Mus musculus Me2; Saccharomyces cerevisiae S288C MAE1; Escherichia coli K-12 maeA; Bacillus subtilis subsp. subtilis str. 168 mleA, maeA, malS]; hydroxypyruvate reductase (EC 1.1.1.81) [Homo sapiens GRHPR; Mus musculus Grhpr; Saccharomyces cerevisiae S288C GOR1; Escherichia coli K-12 ghrA, ghrB; Arabidopsis thaliana HPR2, HPR3]; malate dehydrogenase (NADP+) (EC 1.1.1.82) [Arabidopsis thaliana At5g58330]; 3-isopropylmalate dehydrogenase (EC 1.1.1.85) [Saccharomyces cerevisiae S288C LEU2; Escherichia coli K-12 leuB; Arabidopsis thaliana IMDH1, IMDH2, IMDH3; Bacillus subtilis subsp. subtilis str. 168 leuB]; phosphoglycerate dehydrogenase (EC 1.1.1.95) [Homo sapiens PHGDH; Mus musculus Phgdh; Saccharomyces cerevisiae S288C SER33, SER3; Escherichia coli K-12 serA; Arabidopsis thaliana PGDH1, PGDH2, PGDH3; Bacillus subtilis subsp. subtilis str. 168 serA]; diiodophenylpyruvate reductase (EC 1.1.1.96): (S)-malate + NAD+ = oxaloacetate + NADH + H+
   note: natural substrates
   ids: KEGG R00342; MetaCyc MALATE-DEH-RXN,RXN-10813_WOP; SABIO-RK 113; BRENDA BR29300,BS188027
- fumarate hydratase (EC 4.2.1.2) [Homo sapiens FH; Mus musculus Fh; Saccharomyces cerevisiae S288C FUM1; Escherichia coli K-12 fumA, fumB, fumC, fumD, fumE; Arabidopsis thaliana FUM1, FUM2; Bacillus subtilis subsp. subtilis str. 168 fumC]; (S)-2-methylmalate dehydratase (EC 4.2.1.34): (S)-malate = fumarate + H2O
   note: natural substrates
   ids: KEGG R01082; MetaCyc FUMHYDR-RXN; SABIO-RK 256; BRENDA BR3389
- acetate-CoA ligase (ADP-forming) (EC 6.2.1.13); succinate-CoA ligase (GDP-forming) (EC 6.2.1.4) [Homo sapiens SUCLG1, SUCLG2; Mus musculus Suclg1, Suclg2]; succinate-CoA ligase (ADP-forming) (EC 6.2.1.5) [Homo sapiens SUCLG1, SUCLA2; Mus musculus Suclg1, Sucla2; Saccharomyces cerevisiae S288C LSC1, LSC2; Escherichia coli K-12 sucC, sucD; Arabidopsis thaliana At5g08300, At5g23250, At2g20420; Bacillus subtilis subsp. subtilis str. 168 sucC, sucD]: ATP + succinate + CoA = ADP + phosphate + succinyl-CoA
   note: natural substrates
   ids: KEGG R00405; MetaCyc SUCCCOASYN-RXN; SABIO-RK 260; BRENDA BR88
- 2-methylcitrate dehydratase (2-methyl-trans-aconitate forming) (EC 4.2.1.117); aconitate hydratase (EC 4.2.1.3) [Homo sapiens ACO1, ACO2; Mus musculus Aco1, Aco2; Saccharomyces cerevisiae S288C ACO1; Escherichia coli K-12 acnA, acnB, prpD; Arabidopsis thaliana ACO1, ACO2, ACO3; Bacillus subtilis subsp. subtilis str. 168 citB]; no enzyme assigned: citrate = cis-aconitate + H2O
   note: natural substrates
   ids: KEGG R01325; MetaCyc ACONITATEDEHYDR-RXN; SABIO-RK 268; BRENDA BR419
- no enzyme assigned: cis-aconitate + H2O = D-threo-isocitrate
   note: natural substrates
   ids: MetaCyc ACONITATEHYDR-RXN
Gene names in square brackets are Swiss-Prot proteins with that EC number.